Automatic matches of the figure's words to Homo sapiens gene names (unchecked): SOCS3, JAK1, JAK2, TRADD, EZH2, PTPRD, MTOR, PIN1, VEGFA, ING4, LRRFIP1, PIAS3, STAT3

Caption: Canonical NF-κB, a homodimer of p65 and p50 proteins, is cytoplasmic and inactivated by IκB proteins. NF-κB is activated by numerous stimuli including pro-inflammatory cytokines. In this figure, we demonstrate TNF-α-mediated NF-κB activation. Specifically, TNF-α binds to the TNF-α receptor, which undergoes receptor trimerization and recruits TRADD and other molecules (not shown). Collectively, this activates the IKK complex, which is composed of three subunits: α, β and γ. IKKβ phosphorylates (yellow circle) IκB, which targets it for proteasomal mediated degradation. As a consequence, the newly liberated NF-κB molecules translocate to the nucleus, bind DNA and induce the expression of target genes such as IL-6 and IL-8. In the nucleus, Pin1 enhances NF-κB signaling while LRRFIP1 and ING4 inhibit NF-κB activity. Several miRs also influence NF-κB signaling. In particular, miR-31 inhibits NF-κB signaling by targeting TRADD, while miR-30e* and miR-21 enhance NF-κB signaling by targeting IκB and LRRFIP1, respectively. STAT3 signaling is activated by cytokines of the IL-6 family. These proteins bind to a receptor complex composed of a common gp130 subunit, and a cytokine specific receptor, i.e., IL-6 receptor. Members of the JAK family of kinases are associated with the gp130-receptor complex and are activated by ligand binding. JAKs trans- and auto-phosphorylate the receptor and STAT3 proteins. Next, STAT3 dimerizes, translocates to the nucleus, binds DNA and induces the expression of target genes including SOCS3 and miR-21. STAT3 signaling is inhibited by PIAS3, PTPRD, SOCS3 and miR-9. Some target genes contain response elements for both NF-κB and STAT3, such as ICAM and VEGFA. NF-κB and STAT3 signaling is also positively influenced by RTKs, which activate IKK and JAK kinases. We and others have shown that CK2 can directly phosphorylate NF-κB p65 and IκB to promote NF-κB signaling and that CK2 can interact with JAK1/2 to activate STAT3 signaling. CK2 also phosphorylates Akt. Akt signals through mTORC to positively impact STAT3 signaling. Recently, Akt was shown to interact with EZH2, a methyltransferase, to promote STAT3 methylation (orange circles) and activity. Finally, MAPK signaling also positively influences signals through both the NF-κB and STAT3 signaling pathway. In GBM, these pathways are aberrantly activated and ensure maximal NF-κB and STAT3 activation.
Paper: NF-κB and STAT3 in Glioblastoma: Therapeutic Targets Coming of Age. G. Kenneth Gray, et al. Expert Rev Neurother. ;14(11):1293-1306. PMC4350260, F1
Pathway figure: NFKB and STAT3 in Glioblastoma: Therapeutic Targets Coming of Age
